Glycerophospholipid metabolism in Shouchella clausii (strain KSM-K16) (Alkalihalobacillus clausii)

Class: Membrane lipid metabolism

Member: Glycerol-3-phosphate dehydrogenase [NAD(P)+], gene gpsA (ABC1878), UniProt Q5WGU2, EC 1.1.1.94
  dihydroxyacetone phosphate + NADH + H(+) => sn-glycerol 3-phosphate + NAD(+) [RHEA:11092]
  dihydroxyacetone phosphate + NADPH + H(+) => sn-glycerol 3-phosphate + NADP(+) [RHEA:11096]
  Location: Cytoplasm
  Evidence for the pathway: by sequence model
Member: Heptaprenylglyceryl phosphate synthase, gene pcrB (ABC1085), UniProt Q5WJ32, EC 2.5.1.n9
  sn-glycerol 1-phosphate + all-trans-heptaprenyl diphosphate = 3-heptaprenyl-sn-glycero-1-phosphate + diphosphate [RHEA:33495]
  Cofactors: Mg(2+)
  Evidence for the pathway: by sequence model
